EC 3.1.21.7: deoxyribonuclease V

Reaction catalysed:
- Endonucleolytic cleavage at apurinic or apyrimidinic sites to products with a 5'-phosphate
Other names: DNase V; endonuclease V; Escherichia coli endodeoxyribonuclease V
Comments:
- Formerly EC 3.1.22.3.
Class: Hydrolases (EC 3.-.-.-) > Acting on ester bonds (EC 3.1.-.-) > Endodeoxyribonucleases producing 5'-phosphomonoesters (EC 3.1.21.-)
Cofactors recorded on its proteins: Mg(2+) (127)

Swiss-Prot proteins (128 in 128 organisms):
- Aeropyrum pernix (strain ATCC 700893 / DSM 11879 / JCM 9820 / NBRC 100138 / K1): nfi (Q9YES5)
- Alkalilimnicola ehrlichii (strain ATCC BAA-1101 / DSM 17681 / MLHE-1): nfi (Q0A5M1)
- Aquifex aeolicus (strain VF5): nfi (O66824)
- Archaeoglobus fulgidus (strain ATCC 49558 / DSM 4304 / JCM 9628 / NBRC 100126 / VC-16): nfi (O30108)
- Azotobacter vinelandii (strain DJ / ATCC BAA-1303): nfi (C1DQ77)
- Bacillus subtilis (strain 168): nfi (P96724)
- Bacillus thuringiensis subsp. konkukian (strain 97-27): nfi (Q6HGE0)
- Bacillus velezensis (strain DSM 23117 / BGSC 10A6 / LMG 26770 / FZB42) (Bacillus amyloliquefaciens subsp. plantarum): nfi (A7Z9I5)
- Citrobacter koseri (strain ATCC BAA-895 / CDC 4225-83 / SGSC4696): nfi (A8AKS5)
- Clostridium acetobutylicum (strain ATCC 824 / DSM 792 / JCM 1419 / IAM 19013 / LMG 5710 / NBRC 13948 / NRRL B-527 / VKM B-1787 / 2291 / W): nfi (Q97M37)
- Cronobacter sakazakii (strain ATCC BAA-894) (Enterobacter sakazakii): nfi (A7MJ90)
- Dehalococcoides mccartyi (strain ATCC BAA-2100 / JCM 16839 / KCTC 5957 / BAV1): nfi (A5FRP8)
- Dehalococcoides mccartyi (strain CBDB1): nfi (Q3ZWY7)
- Desulfurococcus amylolyticus (strain DSM 18924 / JCM 16383 / VKM B-2413 / 1221n) (Desulfurococcus kamchatkensis): nfi (B8D509)
- Dictyoglomus thermophilum (strain ATCC 35947 / DSM 3960 / H-6-12): nfi (B5YD80)
- Dictyoglomus turgidum (strain DSM 6724 / Z-1310): nfi (B8DZX0)
- Enterobacter sp. (strain 638): nfi (A4W5C1)
- Erwinia tasmaniensis (strain DSM 17950 / CFBP 7177 / CIP 109463 / NCPPB 4357 / Et1/99): nfi (B2VG82)
- Escherichia coli (strain 55989 / EAEC): nfi (B7LA92)
- Escherichia coli (strain ATCC 8739 / DSM 1576 / NBRC 3972 / NCIMB 8545 / WDCM 00012 / Crooks): nfi (B1IUP9)
- Escherichia coli (strain K12 / DH10B): nfi (B1XC01)
- Escherichia coli (strain K12 / MC4100 / BW2952): nfi (C5A0T9)
- Escherichia coli (strain K12): nfi (P68739)
- Escherichia coli (strain SE11): nfi (B6I5K9)
- Escherichia coli (strain SMS-3-5 / SECEC): nfi (B1LNV0)
- Escherichia coli (strain UTI89 / UPEC): nfi (Q1R5W4)
- Escherichia coli O127:H6 (strain E2348/69 / EPEC): nfi (B7UPF3)
- Escherichia coli O139:H28 (strain E24377A / ETEC): nfi (A7ZUL4)
- Escherichia coli O157:H7: nfi (P68741)
- Escherichia coli O157:H7 (strain EC4115 / EHEC): nfi (B5Z094)
- Escherichia coli O17:K52:H18 (strain UMN026 / ExPEC): nfi (B7NFT9)
- Escherichia coli O1:K1 / APEC: nfi (A1AIG9)
- Escherichia coli O45:K1 (strain S88 / ExPEC): nfi (B7MIY4)
- Escherichia coli O6:H1 (strain CFT073 / ATCC 700928 / UPEC): nfi (P68740)
- Escherichia coli O6:K15:H31 (strain 536 / UPEC): nfi (Q0TA67)
- Escherichia coli O7:K1 (strain IAI39 / ExPEC): nfi (B7NRT1)
- Escherichia coli O8 (strain IAI1): nfi (B7M7Q7)
- Escherichia coli O81 (strain ED1a): nfi (B7N2K0)
- Escherichia coli O9:H4 (strain HS): nfi (A8A798)
- Escherichia fergusonii (strain ATCC 35469 / DSM 13698 / CCUG 18766 / IAM 14443 / JCM 21226 / LMG 7866 / NBRC 102419 / NCTC 12128 / CDC 0568-73): nfi (B7LUK4)
- Geotalea uraniireducens (strain Rf4) (Geobacter uraniireducens): nfi (A5GD74)
- Gloeobacter violaceus (strain ATCC 29082 / PCC 7421): nfi (Q7NDJ2)
- Haloarcula marismortui (strain ATCC 43049 / DSM 3752 / JCM 8966 / VKM B-1809) (Halobacterium marismortui): nfi (Q5V474)
- Halobacterium salinarum (strain ATCC 700922 / JCM 11081 / NRC-1) (Halobacterium halobium): nfi (Q9HS81)
- Ignicoccus hospitalis (strain KIN4/I / DSM 18386 / JCM 14125): nfi (A8A9B8)
- Klebsiella pneumoniae subsp. pneumoniae (strain ATCC 700721 / MGH 78578): nfi (A6TGQ5)
- Klebsiella variicola (strain 342) (Klebsiella pneumoniae): nfi (B5XYE0)
- Kosmotoga olearia (strain ATCC BAA-1733 / DSM 21960 / TBF 19.5.1): nfi (C5CGG9)
- Methanopyrus kandleri (strain AV19 / DSM 6324 / JCM 9639 / NBRC 100938): nfi (Q8X260)
- Methanothrix thermoacetophila (strain DSM 6194 / JCM 14653 / NBRC 101360 / PT) (Methanosaeta thermophila): nfi (A0B8N3)
- Methylococcus capsulatus (strain ATCC 33009 / NCIMB 11132 / Bath): nfi (Q60CT7)
- Myxococcus xanthus (strain DK1622): nfi (Q1DC68)
- Nanoarchaeum equitans (strain Kin4-M): NEQ345.1 (Q74NK2)
- Natronomonas pharaonis (strain ATCC 35678 / DSM 2160 / CIP 103997 / JCM 8858 / NBRC 14720 / NCIMB 2260 / Gabara) (Halobacterium pharaonis): nfi (Q3IT64)
- Nocardia farcinica (strain IFM 10152): nfi (Q5YQW3)
- Nostoc punctiforme (strain ATCC 29133 / PCC 73102): nfi (B2IWL4)
- Nostoc sp. (strain PCC 7120 / SAG 25.82 / UTEX 2576): nfi (Q8YPV5)
- Pectobacterium carotovorum subsp. carotovorum (strain PC1): nfi (C6DHT0)
- Petrotoga mobilis (strain DSM 10674 / SJ95): nfi (A9BHL9)
- Photorhabdus laumondii subsp. laumondii (strain DSM 15139 / CIP 105565 / TT01) (Photorhabdus luminescens subsp. laumondii): nfi (Q7N959)
- Picrophilus torridus (strain ATCC 700027 / DSM 9790 / JCM 10055 / NBRC 100828 / KAW 2/3): PTO1429 (Q6KZ38)
- Proteus mirabilis (strain HI4320): nfi (B4EYT7)
- Protochlamydia amoebophila (strain UWE25): nfi (Q6MDK2)
- Pyrobaculum aerophilum (strain ATCC 51768 / DSM 7523 / JCM 9630 / CIP 104966 / NBRC 100827 / IM2): nfi (Q8ZYP2)
- Pyrococcus abyssi (strain GE5 / Orsay): nfi (Q9UYX5)
- Pyrococcus furiosus (strain ATCC 43587 / DSM 3638 / JCM 8422 / Vc1): nfi (Q8U263)
- Pyrococcus horikoshii (strain ATCC 700860 / DSM 12428 / JCM 9974 / NBRC 100139 / OT-3): nfi (O58394)
- Rhodospirillum centenum (strain ATCC 51521 / SW): nfi (B6IUZ1)
- Rippkaea orientalis (strain PCC 8801 / RF-1) (Cyanothece sp. (strain PCC 8801)): nfi (B7K379)
- Roseiflexus castenholzii (strain DSM 13941 / HLO8): nfi (A7NSC5)
- Roseiflexus sp. (strain RS-1): nfi (A5UWX7)
- Saccharolobus islandicus (strain L.S.2.15 / Lassen #1) (Sulfolobus islandicus): nfi (C3MKC9)
- Saccharolobus islandicus (strain M.14.25 / Kamchatka #1) (Sulfolobus islandicus): nfi (C3MU99)
- Saccharolobus islandicus (strain M.16.27) (Sulfolobus islandicus): nfi (C3N187)
- Saccharolobus islandicus (strain M.16.4 / Kamchatka #3) (Sulfolobus islandicus): nfi (C4KKT0)
- Saccharolobus islandicus (strain Y.G.57.14 / Yellowstone #1) (Sulfolobus islandicus): nfi (C3N977)
- Saccharolobus islandicus (strain Y.N.15.51 / Yellowstone #2) (Sulfolobus islandicus): nfi (C3NMU5)
- Saccharolobus solfataricus (strain ATCC 35092 / DSM 1617 / JCM 11322 / P2) (Sulfolobus solfataricus): nfi (Q97VZ6)
- Salmonella agona (strain SL483): nfi (B5F1I1)
- Salmonella arizonae (strain ATCC BAA-731 / CDC346-86 / RSK2980): nfi (A9MHD1)
- Salmonella choleraesuis (strain SC-B67): nfi (Q57H57)
- Salmonella dublin (strain CT_02021853): nfi (B5FQL3)
- Salmonella enteritidis PT4 (strain P125109): nfi (B5QYF3)
- Salmonella gallinarum (strain 287/91 / NCTC 13346): nfi (B5RFI6)
- Salmonella heidelberg (strain SL476): nfi (B4TCT7)
- Salmonella newport (strain SL254): nfi (B4T100)
- Salmonella paratyphi A (strain AKU_12601): nfi (B5BJR7)
- Salmonella paratyphi A (strain ATCC 9150 / SARB42): nfi (Q5PKA2)
- Salmonella paratyphi B (strain ATCC BAA-1250 / SPB7): nfi (A9N0L0)
- Salmonella paratyphi C (strain RKS4594): nfi (C0Q2T0)
- Salmonella schwarzengrund (strain CVM19633): nfi (B4TQK8)
- Salmonella typhi: nfi (P68737)
- Salmonella typhimurium (strain LT2 / SGSC1412 / ATCC 700720): nfi (P68738)
- Serratia proteamaculans (strain 568): nfi (A8G8F8)
- Shigella boydii serotype 18 (strain CDC 3083-94 / BS512): nfi (B2TWI5)
- Shigella dysenteriae serotype 1 (strain Sd197): nfi (Q32AH1)
- Shigella flexneri: nfi (Q83MJ0)
- Shigella flexneri serotype 5b (strain 8401): nfi (Q0SY02)
- Sodalis glossinidius (strain morsitans): nfi (Q2NWR1)
- Streptomyces avermitilis (strain ATCC 31267 / DSM 46492 / JCM 5070 / NBRC 14893 / NCIMB 12804 / NRRL 8165 / MA-4680): nfi (Q82MH6)
- Streptomyces coelicolor (strain ATCC BAA-471 / A3(2) / M145): nfi (Q9X7N2)
- Sulfolobus acidocaldarius (strain ATCC 33909 / DSM 639 / JCM 8929 / NBRC 15157 / NCIMB 11770): nfi (Q4JB89)
- Sulfurisphaera tokodaii (strain DSM 16993 / JCM 10545 / NBRC 100140 / 7) (Sulfolobus tokodaii): nfi (Q974T1)
- Thermococcus kodakarensis (strain ATCC BAA-918 / JCM 12380 / KOD1) (Pyrococcus kodakaraensis (strain KOD1)): nfi (Q5JI47)
- Thermofilum pendens (strain DSM 2475 / Hrk 5): nfi (A1RY04)
- Thermoplasma acidophilum (strain ATCC 25905 / DSM 1728 / JCM 9062 / NBRC 15155 / AMRC-C165): Ta0460 (Q9HKY3)
- Thermoplasma volcanium (strain ATCC 51530 / DSM 4299 / JCM 9571 / NBRC 15438 / GSS1): TV0795 (Q97AL5)
- Thermosipho melanesiensis (strain DSM 12029 / CIP 104789 / BI429): nfi (A6LNA6)
- Thermotoga maritima (strain ATCC 43589 / DSM 3109 / JCM 10099 / NBRC 100826 / MSB8): nfi (Q9X2H9)
- Thermotoga neapolitana (strain ATCC 49049 / DSM 4359 / NBRC 107923 / NS-E): nfi (B9K7P3)
- Thermotoga petrophila (strain ATCC BAA-488 / DSM 13995 / JCM 10881 / RKU-1): nfi (A5IL77)
- Thermotoga sp. (strain RQ2): nfi (B1LAF7)
- Thermus thermophilus (strain ATCC 27634 / DSM 579 / HB8): nfi (Q5SIM2)
- Thermus thermophilus (strain ATCC BAA-163 / DSM 7039 / HB27): nfi (Q72IZ9)
- Trichormus variabilis (strain ATCC 29413 / PCC 7937) (Anabaena variabilis): nfi (Q3MEZ3)
- Xanthomonas campestris pv. campestris (strain 8004): nfi (Q4UWV2)
- Xanthomonas campestris pv. campestris (strain ATCC 33913 / DSM 3586 / NCPPB 528 / LMG 568 / P 25): nfi (Q8P7A0)
- Xanthomonas campestris pv. campestris (strain B100): nfi (B0RQR6)
- Xanthomonas citri pv. citri (strain 306): nfi (Q8PIM0)
- Xanthomonas euvesicatoria pv. vesicatoria (strain 85-10) (Xanthomonas campestris pv. vesicatoria): nfi (Q3BR52)
- Xanthomonas oryzae pv. oryzae (strain MAFF 311018): nfi (Q2P5R1)
- Xanthomonas oryzae pv. oryzae (strain PXO99A): nfi (B2SRM7)
- Xylella fastidiosa (strain 9a5c): nfi (Q9PC89)
- Xylella fastidiosa (strain Temecula1 / ATCC 700964): nfi (Q87CZ0)
- Yersinia enterocolitica serotype O:8 / biotype 1B (strain NCTC 13174 / 8081): nfi (A1JIJ2)
- Yersinia pestis: nfi (Q8ZAQ8)
- Yersinia pseudotuberculosis serotype I (strain IP32953): nfi (Q66FP0)
- Yersinia pseudotuberculosis serotype O:1b (strain IP 31758): nfi (A7FNH1)
